Fyttd1: innate immunity interactions
Curated in InnateDB. Organism: Mus musculus.

Eed physically associates with Fyttd1 (physical association). coimmunoprecipitation, stem cell, embryo, PMID 24457600